7-hydroxy-2-indolinone-3-acetic acid (cpd22205) in ModelSEED biochemistry

formula C10H8NO4, charge -1, mass 207.0; SMILES O=C([O-])Cc1c(O)[nH]c2c(O)cccc12; InChIKey IXZDWKJXNJIOQV-UHFFFAOYSA-M

Synonyms: 7-hydroxy-2-oxindole-3-acetate; 7-hydroxy-2-oxindole-3-acetic acid; 7-hydroxy-2-oxindole-3-acetic-acid

MetaCyc 7-HYDROXY-2-OXINDOLE-3-ACETIC-ACID

Formed in:
- 2-indolinone-3-acetate => 7-hydroxy-2-indolinone-3-acetic acid (rxn23841)
Consumed in:
- 7-hydroxy-2-indolinone-3-acetic acid + Glucosylated-Glucose-Acceptors <=> 7-(o-beta-glucopyranosyl)-2-oxindole-3-acetic acid + Non-Glucosylated-Glucose-Acceptors (rxn23842)
- 7-hydroxy-2-indolinone-3-acetic acid + Glucosylated-Glucose-Acceptors <=> 7-(o-beta-glucopyranosyl)-2-oxindole-3-acetic acid (rxn47337)